mini-ykkC regulon
Salmonella typhimurium LT2, RegPrecise 3

Biological process: Multidrug resistance
Regulator family: RF01068
Regulog: mini-ykkC - Enterobacteriales
Regulator type: RNA regulatory element
Size: 1 genes in 1 operons
Method: comparative genomics reconstruction; positions are relative to the first gene's start codon

Regulated operons:
- ykkC. Element: TTACAGGACGACCTG... at -65 (score 39.7). Genes: ykkC (STM4338): Quaternary ammonium compound-resistance protein sugE.
